Curated chemical-gene interactions, Comparative Toxicogenomics Database
Organism: Homo sapiens

The compound results in increased activity of protein:
- CFTR (PMID 21083385)

The compound results in increased activity of protein mutant form:
- CFTR (PMID 19846789)

Interactions in context:
- [the compound co-treated with Colforsin co-treated with lumacaftor] results in increased activity of CFTR protein mutant form (PMID 32374624)
- [the compound co-treated with Colforsin] results in increased activity of CFTR protein (PMID 32374624)
- the compound inhibits the reaction [Vehicle Emissions results in decreased activity of CFTR protein] (PMID 34601066)
- [the compound results in increased activity of CFTR protein mutant form] which affects the transport of Sodium (PMID 19846789)
- [the compound results in increased activity of CFTR protein mutant form] which results in increased secretion of Chlorides (PMID 19846789)

Effects on cell and tissue processes:
- the compound results in increased chloride transport, in Nose, Epithelial Cells (PMID 25946147)
- [[Bicarbonates co-treated with Glutathione co-treated with Ascorbic Acid co-treated with lumacaftor co-treated with the compound] results in increased cilium movement] which results in increased mucus secretion, in Bronchi, Epithelial Cells, Cells, Cultured (PMID 32374624)

Compound: ivacaftor (MeSH C545203)
